Data on one enzyme class from the literature (BRENDA)
Reaction: UDP-2-N,3-O-bis[(3R)-3-hydroxytetradecanoyl]-alpha-D-glucosamine + H2O = 2-N,3-O-bis[(3R)-3-hydroxytetradecanoyl ]-alpha-D-glucosaminyl 1-phosphate + UMP

Natural substrates and products:
- UDP-2,3-bis((3R)-3-hydroxymyristoyl)alpha-D-glucosamine + H2O -> 2,3-bis((3R)-3-hydroxymyristoyl)-beta-D-glucosaminyl 1-phosphate + UMP (a step of lipid A biosynthesis. LpxH is essential in Escherichia coli); Escherichia coli [Babinski 2002b]
- UDP-2,3-bis((3R)-3-hydroxymyristoyl)alpha-D-glucosamine + H2O -> 2,3-bis((3R)-3-hydroxymyristoyl)-beta-D-glucosaminyl 1-phosphate + UMP (step of lipid A biosynthesis); Escherichia coli [Babinski 2002a]
- UDP-2,3-bis((3R)-3-hydroxymyristoyl)alpha-D-glucosamine + H2O -> 2,3-bis((3R)-3-hydroxymyristoyl)-beta-D-glucosaminyl 1-phosphate + UMP (step of lipid A biosynthesis. Pseudomonas aeruginosa LpxH catalyzes UDP-2,3-diacylglucosamine hydrolysis in vitro and can substitute for Escherichia coli lpxH in vivo); Pseudomonas aeruginosa [Babinski 2002b]
- UDP-2-N,3-O-bis[(3R)-3-hydroxytetradecanoyl]-alpha-D-glucosamine + H2O -> 2-N,3-O-bis[(3R)-3-hydroxytetradecanoyl]-alpha-D-glucosaminyl 1-phosphate + UMP; Escherichia coli, Neisseria meningitidis, Haemophilus influenzae, Acinetobacter baumannii, Acinetobacter baumannii ATCC 19606, Pseudomonas aeruginosa [Lee 2019, Bohl 2018, Arenas 2019, Cho 2016, Richie 2016, Okada 2016]

Substrates and products:
- cytoplasmic cyclophilin PPIB physically interacts with UDP-2, 3-diacylglucosamine hydrolase LpxH; Azotobacter vinelandii [Dimou 2011]
- no activity with UDP-N-acetylglucosamine and UDP-3-O-(R)-(3-hydroxymyristoyl)glucosamine, LpxH does not cleave CDP-diacylglycerol; Escherichia coli [Babinski 2002a]
- UDP-2,3-bis((3R)-3-hydroxymyristoyl)alpha-D-glucosamine + H2O -> 2,3-bis((3R)-3-hydroxymyristoyl)-beta-D-glucosaminyl 1-phosphate + UMP (Pseudomonas aeruginosa LpxH catalyzes UDP-2,3-diacylglucosamine hydrolysis in vitro and can substitute for Escherichia coli lpxH in vivo); Pseudomonas aeruginosa [Babinski 2002b]
- UDP-2,3-diacylglucosamine + H2O -> 2,3-diacylglucosamine 1-phosphate + UMP; Haemophilus influenzae, Haemophilus influenzae DSM 11121 [Young 2013]
- UDP-2,3-diacylglucosamine + H2O -> 2,3-diacylglucosamine 1-phosphate + UMP (the enzyme is selective for UDP-2,3-diacylglucosamine); Caulobacter vibrioides, Caulobacter vibrioides CB15 [Metzger 2010]
- UDP-N2,O3-bis((3R)-3-hydroxymyristoyl)-alpha-D-glucosamine + H2O -> N2,O3-bis((3R)-3-hydroxymyristoyl)-alpha-D-glucosamine 1-phosphate + UMP (strict requirement for a diacylated substrate. LpxH hydrolysis incorporates H218O into UMP by catalyzing the attack of water on the alpha-phosphorus atom of UDP-2,3-diacylglucosamine); Escherichia coli [Babinski 2002a]

Metals and ions:
- Co2+ (10-50fold stimulation compared to conditions without metal additive); Haemophilus influenzae [Young 2013]
- Co2+ (the apparent specific activity of purified enzyme increases 6fold in the presence of added Co2+); Caulobacter vibrioides [Metzger 2010]
- Fe3+ (10-50fold stimulation compared to conditions without metal additive); Haemophilus influenzae [Young 2013]
- Mg2+ (the apparent specific activity of purified enzyme increases 10fold in the presence of Mg2+ versus no added metal. Enzyme activity is maximal at 0.2 mM Mg2+ and remains approximately the same up to 20 mM Mg2+); Caulobacter vibrioides [Metzger 2010]
- Mn2+ (600fold stimulation in presence of Mn2+, optimum concentraion 2.5 mM. Presence of a di-Mn2+ cluster); Haemophilus influenzae [Young 2013]
- Mn2+ (contains two Mn2+ ions in the active site); Escherichia coli [Bohl 2018]
- Mn2+ (contains two Mn2+ ions which are required for enzymatic activity); Pseudomonas aeruginosa [Okada 2016]
- Mn2+ (stimulates); Escherichia coli [Babinski 2002a]
- Mn2+ (the apparent specific activity of purified enzyme increases 6fold in the presence of added Mn2+); Caulobacter vibrioides [Metzger 2010]
- Ni2+ (10-50fold stimulation compared to conditions without metal additive); Haemophilus influenzae [Young 2013]

Activators (+):
- enzyme is active without addition of detergent; Haemophilus influenzae [Young 2013]
- DMSO (112% activity at 10% (v/v) DMSO); Escherichia coli [Bohl 2018]
- Triton X-100 (stimulation in hydrolysis as the detergent concentration approaches the critical micelle concentration of 0.19 mM); Haemophilus influenzae [Young 2013]

Inhibitors (-):
- 1-(5-((4-(3-(trifluoromethyl) phenyl)piperazin-1-yl) sulfonyl)indolin-1-yl)ethan-1-one (47.2% residual activity at 0.002 mM, 23.5% residual activity at 0.006 mM, 14.1% residual activity at 0.01 mM, 11.7% residual activity at 0.05 mM); Escherichia coli [Bohl 2018]
- 1-(5-[4-[3-(propan-2-yl)phenyl]piperazine-1-carbonyl]-2,3-dihydro-1H-indol-1-yl)ethan-1-one (29% residual activity at 0.01 mM); Escherichia coli [Lee 2019]
- 1-(5-[4-[3-(trifluoromethyl)phenyl]-1,4-diazepane-1-sulfonyl]-2,3-dihydro-1H-indol-1-yl)ethan-1-one (94% residual activity at 0.01 mM); Escherichia coli [Lee 2019]
- 1-(5-[4-[3-(trifluoromethyl)phenyl]piperazine-1-sulfonyl]-2,3-dihydro-1H-indol-1-yl)ethan-1-one (6.0% residual activity at 0.01 mM); Escherichia coli [Lee 2019]
- 1-[5-(4-[[3-(trifluoromethyl)phenyl]methyl]piperazine-1-carbonyl)-2,3-dihydro-1H-indol-1-yl]ethan-1-one (87% residual activity at 0.01 mM); Escherichia coli [Lee 2019]
- 1-[5-(4-phenylpiperazine-1-sulfonyl)-2,3-dihydro-1H-indol-1-yl]ethan-1-one (32% residual activity at 0.01 mM); Escherichia coli [Lee 2019]
- 1-[5-[4-(3-bromophenyl)piperazine-1-sulfonyl]-2,3-dihydro-1H-indol-1-yl]ethan-1-one (24% residual activity at 0.01 mM); Escherichia coli [Lee 2019]
- 1-[5-[4-(3-ethylphenyl)piperazine-1-carbonyl]-2,3-dihydro-1H-indol-1-yl]ethan-1-one (21% residual activity at 0.01 mM); Escherichia coli [Lee 2019]
- 1-[5-[4-(3-hydroxyphenyl)piperazine-1-sulfonyl]-2,3-dihydro-1H-indol-1-yl]ethan-1-one (91% residual activity at 0.01 mM); Escherichia coli [Lee 2019]
- 1-[5-[4-([1,1'-biphenyl]-3-yl)piperazine-1-carbonyl]-2,3-dihydro-1H-indol-1-yl]ethan-1-one (24% residual activity at 0.01 mM); Escherichia coli [Lee 2019]
- 2-oxo-2-((4-((4-(3-(trifluoromethyl)phenyl)piperazin-1-yl)sulfonyl)phenyl)amino)acetic acid (55% residual activity at 0.01 mM); Escherichia coli [Lee 2019]
- 3-[4-[3-(trifluoromethyl)phenyl]piperazine-1-sulfonyl]benzoic acid (98% residual activity at 0.01 mM); Escherichia coli [Lee 2019]
- 4-[5-[4-(3-bromophenyl)piperazine-1-sulfonyl]-2,3-dihydro-1H-indol-1-yl]-4-oxobutanoic acid (24% residual activity at 0.01 mM); Escherichia coli [Lee 2019]
- EDTA (complete inhibition at 2 or 0.2 mM); Caulobacter vibrioides [Metzger 2010]
- methyl 4-[5-[4-(3-bromophenyl)piperazine-1-sulfonyl]-2,3-dihydro-1H-indol-1-yl]-4-oxobutanoate (42% residual activity at 0.01 mM); Escherichia coli [Lee 2019]
- N-(4-((4-(3-(trifluoromethyl)phenyl)piperazin-1-yl)sulfonyl)phenyl)acetamide (36% residual activity at 0.01 mM); Escherichia coli [Lee 2019]
- N-(4-[4-[3-(trifluoromethyl)phenyl]piperazine-1-sulfonyl]phenyl)acetamide (30% residual activity at 0.01 mM); Escherichia coli [Lee 2019]
- N1-hydroxy-N2-(4-((4-(3-(trifluoromethyl)phenyl)piperazin-1-yl)sulfonyl)phenyl)oxalamide (41% residual activity at 0.01 mM); Escherichia coli [Lee 2019]
- Triton X-100 (0.01%); Escherichia coli [Babinski 2002a]

IC50:
- 0.000147 mM for 1-(5-[4-[3-(trifluoromethyl)phenyl]piperazine-1-sulfonyl]-2,3-dihydro-1H-indol-1-yl)ethan-1-one (at pH 8.0 and 37°C); Escherichia coli [Lee 2019]
- 0.0012 mM for 1-(5-((4-(3-(trifluoromethyl) phenyl)piperazin-1-yl) sulfonyl)indolin-1-yl)ethan-1-one (at pH 8.0 and 30°C); Escherichia coli [Bohl 2018]

KM:
- 0.0079 mM for UDP-2,3-diacylglucosamine (pH 8.0, 30°C); Haemophilus influenzae [Young 2013]
- 0.0617 mM for UDP-N2,O3-bis((3R)-3-hydroxymyristoyl)-alpha-D-glucosamine (pH 8.0, 30°C); Escherichia coli [Babinski 2002a]
- 0.105 mM for UDP-2,3-diacylglucosamine (in 100 mM sodium acetate, 50 mM bis(2-hydroxyethyl)imino-tris(hydroxymethyl)hexane, and 50 mM Tris, 2 mM MgCl2, at 30°C, pH not specified in the publication); Caulobacter vibrioides [Metzger 2010]

Specific activity:
- 25 µmol/min/mg (membane-free lysate, in 100 mM sodium acetate, 50 mM bis(2-hydroxyethyl)imino-tris(hydroxymethyl)hexane, and 50 mM Tris, 2 mM MgCl2, at 30°C, pH not specified in the publication); Caulobacter vibrioides [Metzger 2010]
- 30 µmol/min/mg (after 1.2fold purification, in 100 mM sodium acetate, 50 mM bis(2-hydroxyethyl)imino-tris(hydroxymethyl)hexane, and 50 mM Tris, 2 mM MgCl2, at 30°C, pH not specified in the publication); Caulobacter vibrioides [Metzger 2010]
- 63.2 µmol/min/mg; Escherichia coli [Babinski 2002a]
- 7.8 µmol/min/mg (pH 8.0, 30°C); Haemophilus influenzae [Young 2013]

Function:
- malfunction (UDP-2,3-diacylglucosamine-deficiency results in lethality); Caulobacter vibrioides [Metzger 2010]
- malfunction (blockage of LpxH causes accumulation of detergent-like pathway intermediates that prevents cell growth); Acinetobacter baumannii [Richie 2016]
- malfunction (construction of Escherichia coli mutant KB21/pKJB5 that contains a kanamycin cassette inserted into the chromosomal copy of lpxH. The plasmid pKJB5 harbors lpxH+ and features a temperature-sensitive origin of replication. KB21/pKJB5 grows on nutrient medium at 30 °C but not at 44 °C when the plasmid carrying lpxH+ is lost. It is conclude that lpxH is essential in Escherichia coli); Escherichia coli [Babinski 2002b]
- malfunction (enzyme depletion causes clear morphological defects in Acinetobacter baumannii strain ATCC 19606); Acinetobacter baumannii [Richie 2016]
- metabolism (the enzyme is involved in lipid A biosynthesis. The enzyme is essential for growth in the strain Acinetobacter baumannii ATCC 19606); Acinetobacter baumannii [Richie 2016]
- physiological function (the enzyme is essential for growth in Acinetobacter baumannii strain ATCC 19606); Acinetobacter baumannii [Richie 2016]

Localisation:
- membrane; Caulobacter vibrioides [Metzger 2010]

Variants:
- D117A (2fold decrease in activity compared to wild-type); Haemophilus influenzae [Young 2013]
- D42A (80000fold decrease in activity compared to wild-type); Haemophilus influenzae [Young 2013]
- D9A (200000fold decrease in activity compared to wild-type); Haemophilus influenzae [Young 2013]
- F141H/L142S/L146S/F147H/E14A/E15A/K161T/E162A (solubilized enzyme version with 488% activity compared to the wild type enzyme, including four solubilizing mutations (F141H, L142S, L146S, and F147H) and four surface entropy reduction mutations (E14A, E15A, K161T, and E162A) to improve protein expression and crystallization); Escherichia coli [Bohl 2018]
- H10N (the inactive mutant shows loss of manganese 1-binding ability); Pseudomonas aeruginosa [Okada 2016]
- H115A (12000fold decrease in activity compared to wild-type); Haemophilus influenzae [Young 2013]
- H11A (20000fold decrease in activity compared to wild-type); Haemophilus influenzae [Young 2013]
- H196A (5000fold decrease in activity compared to wild-type); Haemophilus influenzae [Young 2013]
- I47C/R149C (the mutant shows 141% activity compared to the wild type enzyme); Escherichia coli [Bohl 2018]
- I47G/R149G (the mutant shows 11.3% activity compared to the wild type enzyme); Escherichia coli [Bohl 2018]
- R81A (7000fold decrease in activity compared to wild-type); Haemophilus influenzae [Young 2013]
- W136H (the mutant shows 600% activity compared to the wild type enzyme); Escherichia coli [Bohl 2018]

Subunits:
- x * 26893, calculated from sequence; Escherichia coli [Babinski 2002a]

Molecular weight:
- 26893 Da (x * 26893, calculated from sequence); Escherichia coli [Babinski 2002a]

pH optimum:
- 7-9; Caulobacter vibrioides [Metzger 2010]
- 8; Escherichia coli [Babinski 2002a]
- 8 (assay at. Enzyme is most active at slightly alkaline pH values and exhibits a sharp decrease in its catalytic activity at low pH); Haemophilus influenzae [Young 2013]

pH range:
- 6.5-9.5 (pH 6.5: about 50% of maximal activity, pH 9.5: about 50% of maximal activity); Escherichia coli [Babinski 2002a]

Temperature optimum:
- 30 °C (assay at); Escherichia coli [Babinski 2002a]

Organic solvents:
- Triton X-100 (while stimulated about 3fold in the presence of 0.05% (w/v) Triton X-100, the apparent activity does not decrease at high concentrations of Triton X-100); Caulobacter vibrioides [Metzger 2010]

Crystal structure:
- in complex with lipid X, using 100 mM NaCl, 10 mM HEPES, 35 mM sodium acetate pH 4.1, 2.2% (w/v) PEG 4000, 0.3 mM sulfonyl piperazine, 0.7% (v/v) DMSO, 22% (v/v) glycerol, and about 3-4 mM n-decyl-beta-D-thiomaltopyranoside; Haemophilus influenzae [Cho 2016]
- mutant enzyme F141H/L142S/L146S/F147H/E14A/E15A/K161T/E162A, hanging drop vapor diffusion method, using 0.1 M Tris-HCl, pH 8.2, 70-80 mM magnesium formate and 1-5% (v/v) 2-propanol; Escherichia coli [Bohl 2018]

Cloning:
- expressed in E. coli strain BL21(DE3) and Bordetella pertussis strain B213; Neisseria meningitidis [Arenas 2019]
- expressed in Escherichia coli BL21 (DE3) cells; Azotobacter vinelandii [Dimou 2011]
- expressed in Escherichia coli BL21(DE3) cells; Escherichia coli, Haemophilus influenzae [Bohl 2018, Cho 2016]
- expressed in Escherichia coli BL21(DE3)Star cells; Escherichia coli [Lee 2019]
- expressed in lpxh-deficient Escherichia coli CcI 21b cells; Caulobacter vibrioides [Metzger 2010]
- lpxH overexpression is toxic to cells; Escherichia coli [Babinski 2002a]

Purification:
- High-Trap Q Sepharose column chromatography and Superdex 200 gel filtration; Caulobacter vibrioides [Metzger 2010]
- Ni-NTA column chromatography; Azotobacter vinelandii [Dimou 2011]
- Ni-NTA column chromatography and Sephacryl S-200 gel filtration; Haemophilus influenzae [Cho 2016]
- Ni-NTA column chromatography and Superdex 200 gel filtration; Escherichia coli [Bohl 2018]
- partial; Escherichia coli [Babinski 2002a]

Enzyme: EC 3.6.1.54: UDP-2,3-diacylglucosamine diphosphatase.
Class: Hydrolases > Acting on acid anhydrides > In phosphorus-containing anhydrides
Synonyms: LpxH, LpxI, UDP-2, 3-diacylglucosamine hydrolase, UDP-2,3-diacylglucosamine hydrolase, UDP-2,3-diacylglucosamine pyrophosphatase, YbbF
MetaCyc pathways: lipid IVA biosynthesis (2,3-diamino-2,3-dideoxy-D-glucopyranose-containing); lipid IVA biosynthesis (E. coli); lipid IVA biosynthesis (H. pylori); lipid IVA biosynthesis (P. gingivalis); lipid IVA biosynthesis (P. putida); lipid IVA biosynthesis (Vibrio cholerae serogroup O1 El Tor); lipid IVA biosynthesis (generic)
KEGG pathways: Lipopolysaccharide biosynthesis
BRENDA pathways: lipid A biosynthesis
Protein:
- Escherichia coli, Pseudomonas aeruginosa, Neisseria meningitidis, Haemophilus influenzae [Babinski 2002b, Lee 2019, Arenas 2019, Cho 2016]
- D0C652; Acinetobacter baumannii, Acinetobacter baumannii ATCC 19606 [Richie 2016]
- lpxH (C1DHE3); Azotobacter vinelandii [Dimou 2011]
- lpxH (P43341); Escherichia coli [Babinski 2002a, Bohl 2018]
- lpxH (P44046); Haemophilus influenzae, Haemophilus influenzae DSM 11121 [Young 2013]
- lpxH (Q9I2V0); Pseudomonas aeruginosa [Okada 2016]
- lpxI (A0A0H3C8Q1); Caulobacter vibrioides, Caulobacter vibrioides CB15 [Metzger 2010]
Names used:
- LpxH; Escherichia coli, Pseudomonas aeruginosa, Azotobacter vinelandii, Haemophilus influenzae, Neisseria meningitidis, Acinetobacter baumannii [Babinski 2002a, Babinski 2002b, Dimou 2011, Young 2013, Lee 2019, Bohl 2018, Arenas 2019, Cho 2016, Richie 2016, Okada 2016]
- LpxI; Caulobacter vibrioides [Metzger 2010]
- UDP-2, 3-diacylglucosamine hydrolase; Azotobacter vinelandii [Dimou 2011]
- UDP-2,3-diacylglucosamine hydrolase; Escherichia coli, Acinetobacter baumannii [Babinski 2002a, Richie 2016]
- UDP-2,3-diacylglucosamine pyrophosphatase; Escherichia coli, Caulobacter vibrioides [Babinski 2002a, Metzger 2010, Lee 2019]
- UDP-diacylglucosamine pyrophosphatase; Escherichia coli [Bohl 2018]
- UDP-diacylglucosamine pyrophosphohydrase; Pseudomonas aeruginosa [Okada 2016]
- UDP-diacylglucosamine pyrophosphohydrolase; Neisseria meningitidis, Haemophilus influenzae [Arenas 2019, Cho 2016]
- YbbF; Escherichia coli [Babinski 2002a]

References:
[Babinski 2002a] Babinski, K.J.; Ribeiro, A.A.; Raetz, C.R. The Escherichia coli gene encoding the UDP-2,3-diacylglucosamine pyrophosphatase of lipid A biosynthesis (2002), J. Biol. Chem., 277, 25937-2546.
[Babinski 2002b] Babinski, K.J.; Kanjilal, S.J.; Raetz, C.R. Accumulation of the lipid A precursor UDP-2,3-diacylglucosamine in an Escherichia coli mutant lacking the lpxH gene (2002), J. Biol. Chem., 277, 25947-25956.
[Metzger 2010] Metzger, L.E.; Raetz, C.R. An alternative route for UDP-diacylglucosamine hydrolysis in bacterial lipid A biosynthesis (2010), Biochemistry, 49, 6715-6726.
[Dimou 2011] Dimou, M.; Venieraki, A.; Liakopoulos, G.; Kouri, E.D.; Tampakaki, A.; Katinakis, P. Gene expression and biochemical characterization of Azotobacter vinelandii cyclophilins and protein interaction studies of the cytoplasmic isoform with dnaK and lpxH (2011), J. Mol. Microbiol. Biotechnol., 20, 176-190.
[Young 2013] Young, H.E.; Donohue, M.P.; Smirnova, T.I.; Smirnov, A.I.; Zhou, P. The UDP-diacylglucosamine pyrophosphohydrolase LpxH in lipid A biosynthesis utilizes Mn2+ cluster for catalysis (2013), J. Biol. Chem., 288, 26987-27001.
[Lee 2019] Lee, M.; Zhao, J.; Kwak, S.H.; Cho, J.; Lee, M.; Gillespie, R.A.; Kwon, D.Y.; Lee, H.; Park, H.J.; Wu, Q.; Zhou, P.; Hong, J. Structure-activity relationship of sulfonyl piperazine LpxH inhibitors analyzed by an LpxE-coupled malachite green assay (2019), ACS Infect. Dis., 5, 641-651 .
[Bohl 2018] Bohl, T.; Ieong, P.; Lee, J.; Lee, T.; Kankanala, J.; Shi, K.; Demir, A.; Kurahashi, K.; Amaro, R.; Wang, Z.; Aihara, H. The substrate-binding cap of the UDP-diacylglucosamine pyrophosphatase LpxH is highly flexible, enabling facile substrate binding and product release (2018), J. Biol. Chem., 293, 7969-7981 .
[Arenas 2019] Arenas, J.; Pupo, E.; De Jonge, E.; Perez-Ortega, J.; Schaarschmidt, J.; Van Der Ley, P.; Tommassen, J. Substrate specificity of the pyrophosphohydrolase LpxH determines the asymmetry of Bordetella pertussis lipid A (2019), J. Biol. Chem., 294, 7982-7989 .
[Cho 2016] Cho, J.; Lee, C.; Zhao, J.; Young, H.; Zhou, P. Structure of the essential Haemophilus influenzae UDP-diacylglucosamine pyrophosphohydrolase LpxH in lipid A biosynthesis (2016), Nat. Microbiol., 1, 16154 .
[Richie 2016] Richie, D.; Takeoka, K.; Bojkovic, J.; Metzger, L.; Rath, C.; Sawyer, W.; Wei, J.; Dean, C. Toxic accumulation of lps pathway intermediates underlies the requirement of LpxH for growth of acinetobacter Baumannii ATCC 19606 (2016), PLoS ONE, 11, e0160918 .
[Okada 2016] Okada, C.; Wakabayashi, H.; Kobayashi, M.; Shinoda, A.; Tanaka, I.; Yao, M. Crystal structures of the UDP-diacylglucosamine pyrophosphohydrase LpxH from Pseudomonas aeruginosa (2016), Sci. Rep., 6, 32822 .